Peripheral nervous system
Organism: Homo sapiens
Source: UniProt tissue, tissue

Members (15):
- ABCC11, ASIC1, DCC, MAG, MBP, NTRK2, P2RX2, PLEKHG5, SCN9A, SLC18A2, SLC9A5, TAAR1, TMEM100, TUBB3, VSNL1